Flagellar centriole;Mid piece;Principal piece;Vesicles
Organism: Homo sapiens
Source: HPA subcellular, additional location

Members (2):
UBE2A, UBE2B